hmx4 (ZFIN:ZDB-GENE-060825-142)
GO-CAM causal activity model. Organism: Danio rerio.

Annotated activities:
- hmx4 acts causally upstream of or within regulation of retinoic acid biosynthetic process [PMID 21539831]